Organism: Arabidopsis thaliana
EC: 5.4.99.39, 5.4.99.40, 5.4.99.41

Function:
Multifunctional enzyme that converts oxidosqualene to nine different triterpenes, mainly lupeol, beta-amyrin and alpha-amyrin in a 15:50:30 ratio.

Reactions catalysed:
(S)-2,3-Epoxysqualene => Lupeol

Enzyme or complex: Lupeol synthase (Amyrin synthase LUP2, LUP2, UniProt Q8RWT0)